TACC1 (transforming, acidic coiled-coil containing protein 1)
Signalling relations curated in SPIKE. Organism: Homo sapiens.

- Upstream: ATM regulates (effect not stated) TACC1 by phosphorylation [Matsuoka 2007, PMID 17525332]
- Upstream: ATR regulates (effect not stated) TACC1 by phosphorylation. Stokes et al (Comb Lab) [Stokes 2007, PMID 18077418]
- Upstream: AURKA activates (+) TACC1 by phosphorylation [Marumoto 2005, PMID 15630414]
- Interacts with: TDRD7 (Y2H) [PMID 14603251, 17145710]; CKAP5 (Y2H) [PMID 11903063, 17145710]; SNRPG (Y2H) [PMID 17145710]; YEATS4 (Y2H) [PMID 11903063, 17145710]; AURKB (Y2H) [PMID 15064709, 17145710]; LSM7 (Y2H) [PMID 17145710]; AURKA (Y2H) [PMID 17145710]